Comparative transcriptome and metabolome analysis reveal key regulatory defense networks and genes involved in enhanced salt tolerance of Actinidia (kiwifruit)
Comparative transcriptome and metabolome analysis reveal key regulatory defense networks and genes involved in enhanced salt tolerance of Actinidia (kiwifruit). Muhammad Abid, et al. Hortic Res. 2022;9:uhac189. PMC9630968, F8

Proposed model for (A) molecular mechanisms underlying enhanced salt tolerance in R, and (B) The biosynthetic pathway of GB in plants. ABA, abscisic acid; BADH, betaine aldehyde dehydrogenase; CMO, choline monooxygenase; GB, glycine betaine; GR, glutathione reductase; GST, glutathione-s-transferase; ROS, radioactive oxygen species.
